Ankrah2021 - Genome scale metabolic model of Drosophila gut microbe Acetobacter pomorum (BioModels MODEL2002040003): Glycerophospholipid metabolism
Organism: Acetobacter pomorum
32 reactions and 9 genes.

1. ACOAAGPAT140, EC 2.3.1.51
   1-tetradecanoyl-sn-glycerol 3-phosphate + Tetradecanoyl-CoA (n-C14:0CoA) -> CoA + 1,2-ditetradecanoyl-sn-glycerol 3-phosphate  (cytoplasm)
   Genes: ApDm4_0742 or ApDm4_2141

2. ACOAAGPAT160, EC 2.3.1.51
   1-hexadecanoyl-sn-glycerol 3-phosphate + Palmitoyl-CoA (n-C16:0CoA) -> CoA + 1,2-dihexadecanoyl-sn-glycerol 3-phosphate  (cytoplasm)
   Genes: ApDm4_2141 or ApDm4_0742

3. ACOAAGPAT180, EC 2.3.1.51
   1-octadecanoyl-sn-glycerol 3-phosphate + Stearoyl-CoA (n-C18:0CoA) -> CoA + 1,2-dioctadecanoyl-sn-glycerol 3-phosphate  (cytoplasm)
   Genes: ApDm4_0742 or ApDm4_2141

4. Ethanolamine ammonia-lyase (ETHAAL), EC 4.3.1.7
   Ethanolamine -> Acetaldehyde + Ammonium  (cytoplasm)
   Genes: ApDm4_2417 and ApDm4_2416

5. Glycerol kinase (GLYK), EC 2.7.1.30
   ATP + Glycerol <-> ADP + Glycerol 3-phosphate + H+  (cytoplasm)
   Genes: ApDm4_0559

6. Glycerol-3-phosphate dehydrogenase (ubiquinone-8) (G3PD5), EC 1.1.5.3
   Glycerol 3-phosphate + Ubiquinone-8 -> Dihydroxyacetone phosphate + Ubiquinol-8  (cytoplasm)
   Genes: ApDm4_0557

7. G3PD8, EC 1.1.5.3
   FAD + Glycerol 3-phosphate <-> Dihydroxyacetone phosphate + FADH2  (cytoplasm)
   Genes: ApDm4_0557

8. Glycerol-3-phosphate dehydrogenase (NAD) (G3PD1), EC 1.1.1.94
   Dihydroxyacetone phosphate + H+ + NADH <-> Glycerol 3-phosphate + NAD+  (cytoplasm)
   Genes: ApDm4_0343

9. Glycerol-3-phosphate dehydrogenase (menaquinone-8) (G3PD6), EC 1.1.5.3
   Glycerol 3-phosphate + Menaquinone 8 -> Dihydroxyacetone phosphate + Menaquinol 8  (cytoplasm)
   Genes: ApDm4_0557

10. Glycerol-3-phosphate dehydrogenase (NADP) (G3PD2), EC 1.1.1.94
   Dihydroxyacetone phosphate + H+ + NADPH <-> Glycerol 3-phosphate + NADP+  (cytoplasm)
   Genes: ApDm4_0343

11. Glycerol-3-phosphate dehydrogenase (demethylmenaquinone-8) (G3PD7), EC 1.1.5.3
   2-Demethylmenaquinone 8 + Glycerol 3-phosphate -> 2-Demethylmenaquinol 8 + Dihydroxyacetone phosphate  (cytoplasm)
   Genes: ApDm4_0557

12. Lysophospholipase L2 (2-acylglycerophosphotidate, n-C12:0) (LPLIPAL2A120), EC 3.1.1.5
   2-dodecanoyl-sn-glycerol 3-phosphate + H2O <-> Dodecanoate (n-C12:0) + Glycerol 3-phosphate + 2 H+  (cytoplasm)
   Genes: ApDm4_2372 or ApDm4_2178

13. Lysophospholipase L2 (2-acylglycerophosphoethanolamine, n-C12:0) (LPLIPAL2E120), EC 3.1.1.5
   2-Acyl-sn-glycero-3-phosphoethanolamine (n-C12:0) + H2O <-> Dodecanoate (n-C12:0) + sn-Glycero-3-phosphoethanolamine + H+  (cytoplasm)
   Genes: ApDm4_2178 or ApDm4_2372

14. Lysophospholipase L2 (2-acylglycerophosphoglycerol, n-C12:0) (LPLIPAL2G120), EC 3.1.1.5
   2-Acyl-sn-glycero-3-phosphoglycerol (n-C12:0) + H2O <-> Dodecanoate (n-C12:0) + Glycerophosphoglycerol + H+  (cytoplasm)
   Genes: ApDm4_2372 or ApDm4_2178

15. Lysophospholipase L2 (2-acylglycerophosphoglycerol, n-C14:0) (LPLIPAL2G140), EC 3.1.1.5
   2-Acyl-sn-glycero-3-phosphoglycerol (n-C14:0) + H2O <-> Glycerophosphoglycerol + H+ + tetradecanoate (n-C14:0)  (cytoplasm)
   Genes: ApDm4_2372 or ApDm4_2178

16. Lysophospholipase L2 (2-acylglycerophosphoglycerol, n-C16:0) (LPLIPAL2G160), EC 3.1.1.5
   2-Acyl-sn-glycero-3-phosphoglycerol (n-C16:0) + H2O <-> Glycerophosphoglycerol + H+ + Hexadecanoate (n-C16:0)  (cytoplasm)
   Genes: ApDm4_2178 or ApDm4_2372

17. Lysophospholipase L2 (2-acylglycerophosphoglycerol, n-C16:1) (LPLIPAL2G161), EC 3.1.1.5
   2-Acyl-sn-glycero-3-phosphoglycerol (n-C16:1) + H2O <-> Glycerophosphoglycerol + H+ + hexadecenoate  (cytoplasm)
   Genes: ApDm4_2372 or ApDm4_2178

18. Lysophospholipase L2 (2-acylglycerophosphoglycerol, n-C18:0) (LPLIPAL2G180), EC 3.1.1.5
   2-Acyl-sn-glycero-3-phosphoglycerol (n-C18:0) + H2O <-> Glycerophosphoglycerol + H+ + octadecanoate (n-C18:0)  (cytoplasm)
   Genes: ApDm4_2372 or ApDm4_2178

19. Lysophospholipase L2 (2-acylglycerophosphoglycerol, n-C18:1) (LPLIPAL2G181), EC 3.1.1.5
   2-Acyl-sn-glycero-3-phosphoglycerol (n-C18:1) + H2O <-> Glycerophosphoglycerol + H+ + octadecenoate  (cytoplasm)
   Genes: ApDm4_2372 or ApDm4_2178

20. Lysophospholipase L2 (2-acylglycerophosphotidate, n-C18:1) (LPLIPAL2A181), EC 3.1.1.5
   2-octadec-11-enoyl-sn-glycerol 3-phosphate + H2O <-> Glycerol 3-phosphate + 2 H+ + octadecenoate  (cytoplasm)
   Genes: ApDm4_2372 or ApDm4_2178

21. Lysophospholipase L2 (2-acylglycerophosphotidate, n-C14:0) (LPLIPAL2A140), EC 3.1.1.5
   2-tetradecanoyl-sn-glycerol 3-phosphate + H2O <-> Glycerol 3-phosphate + 2 H+ + tetradecanoate (n-C14:0)  (cytoplasm)
   Genes: ApDm4_2178 or ApDm4_2372

22. Lysophospholipase L2 (2-acylglycerophosphotidate, n-C16:0) (LPLIPAL2A160), EC 3.1.1.5
   2-hexadecanoyl-sn-glycerol 3-phosphate + H2O <-> Glycerol 3-phosphate + 2 H+ + Hexadecanoate (n-C16:0)  (cytoplasm)
   Genes: ApDm4_2372 or ApDm4_2178

23. Lysophospholipase L2 (2-acylglycerophosphotidate, n-C16:1) (LPLIPAL2A161), EC 3.1.1.5
   2-hexadec-9-enoyl-sn-glycerol 3-phosphate + H2O <-> Glycerol 3-phosphate + 2 H+ + hexadecenoate  (cytoplasm)
   Genes: ApDm4_2178 or ApDm4_2372

24. Lysophospholipase L2 (2-acylglycerophosphotidate, n-C18:0) (LPLIPAL2A180), EC 3.1.1.5
   2-octadecanoyl-sn-glycerol 3-phosphate + H2O <-> Glycerol 3-phosphate + 2 H+ + octadecanoate (n-C18:0)  (cytoplasm)
   Genes: ApDm4_2372 or ApDm4_2178

25. Lysophospholipase L2 (2-acylglycerophosphoethanolamine, n-C18:0) (LPLIPAL2E180), EC 3.1.1.5
   2-Acyl-sn-glycero-3-phosphoethanolamine (n-C18:0) + H2O <-> sn-Glycero-3-phosphoethanolamine + H+ + octadecanoate (n-C18:0)  (cytoplasm)
   Genes: ApDm4_2178 or ApDm4_2372

26. Lysophospholipase L2 (2-acylglycerophosphoethanolamine, n-C14:0) (LPLIPAL2E140), EC 3.1.1.5
   2-Acyl-sn-glycero-3-phosphoethanolamine (n-C14:0) + H2O <-> sn-Glycero-3-phosphoethanolamine + H+ + tetradecanoate (n-C14:0)  (cytoplasm)
   Genes: ApDm4_2372 or ApDm4_2178

27. Lysophospholipase L2 (2-acylglycerophosphoethanolamine, n-C16:0) (LPLIPAL2E160), EC 3.1.1.5
   2-Acyl-sn-glycero-3-phosphoethanolamine (n-C16:0) + H2O <-> sn-Glycero-3-phosphoethanolamine + H+ + Hexadecanoate (n-C16:0)  (cytoplasm)
   Genes: ApDm4_2178 or ApDm4_2372

28. Lysophospholipase L2 (2-acylglycerophosphoethanolamine, n-C16:1) (LPLIPAL2E161), EC 3.1.1.5
   2-Acyl-sn-glycero-3-phosphoethanolamine (n-C16:1) + H2O <-> sn-Glycero-3-phosphoethanolamine + H+ + hexadecenoate  (cytoplasm)
   Genes: ApDm4_2372 or ApDm4_2178

29. Lysophospholipase L2 (2-acylglycerophosphoethanolamine, n-C18:1) (LPLIPAL2E181), EC 3.1.1.5
   2-Acyl-sn-glycero-3-phosphoethanolamine (n-C18:1) + H2O <-> sn-Glycero-3-phosphoethanolamine + H+ + octadecenoate  (cytoplasm)
   Genes: ApDm4_2372 or ApDm4_2178

30. Lysophospholipase L2 (2-acylglycerophosphotidate, n-C14:1) (LPLIPAL2A141), EC 3.1.1.5
   2-tetradec-7-enoyl-sn-glycerol 3-phosphate + H2O -> Glycerol 3-phosphate + 2 H+ + tetradecenoate (n-C14:1)  (cytoplasm)
   Genes: ApDm4_2178 or ApDm4_2372

31. Lysophospholipase L2 (2-acylglycerophosphoethanolamine, n-C14:1) (LPLIPAL2E141), EC 3.1.1.5
   2-Acyl-sn-glycero-3-phosphoethanolamine (n-C14:1) + H2O -> sn-Glycero-3-phosphoethanolamine + H+ + tetradecenoate (n-C14:1)  (cytoplasm)
   Genes: ApDm4_2372 or ApDm4_2178

32. Lysophospholipase L2 (2-acylglycerophosphoglycerol, n-C14:1) (LPLIPAL2G141), EC 3.1.1.5
   2-Acyl-sn-glycero-3-phosphoglycerol (n-C14:1) + H2O -> Glycerophosphoglycerol + H+ + tetradecenoate (n-C14:1)  (cytoplasm)
   Genes: ApDm4_2178 or ApDm4_2372